Candidate Homo sapiens genes, from OCR of the figure and alias matching: CASR, TSHR, FSHR

Caption: Overview of parts of the signaling pathways of the five mutated proteins in the 5 syndromes of this review. The mutated K+ channel (or Kir3.4) is shown with abnormally decreased ion selectivity of its mutation, so that fluxes of K+ and Na+ are in directions reversed from normal. Mutated proteins causing syndromes of this review are shown in red. Early downstream parts of each of three pathways are highlighted by a different background color. The pathway from Gx divides and includes a large plus or minus sign to illustrate that the CaS-R has opposite downstream effects in the parathyroid cell versus in the C-cell. By mostly unknown mechanisms, the four pathways likely converge downstream to regulate secretion and hyperplasia.Abbreviations: G-protein coupled receptor GPCR; Calmodulin Calmod; Calcium-calmodulin dependent protein kinase CaMK; Ion channels K or Ca; Phospholipase C PLC; Sigma subunit of AP2S1 AP2σ1; Adenylyl cyclase Ad Cy; Ligand L; Heterotrimeric stimulatory G-protein Gs; Heterotrimeric G-protein other than Gs Gx; GTP-binding protein modulator of Kir3.4 M; Phosphatidyl inositol diphosphate PIP2; Inositol triphosphate IP3; Phospho-diesterase PDE; Protein kinase A catalytic subunit A PK; Regulatory inhibitory subunit 1A of PKA R; Voltage of plasma membrane V.
Paper: Hyperplasia in a Gland With Hormone Excess. Stephen J. Marx. Endocr Relat Cancer. 2016 Jan;23(1):R1-14. PMC6262822, F1
Pathway figure: Parts of the signaling pathways of the five mutated proteins in the 5 syndromes of this review
